prefusarin (cpd34248) in ModelSEED biochemistry

formula C22H29NO3, charge 0, mass 355.476; SMILES C/C=C(C)\C=C(C)\C=C(C)\C=C\C=C(/C)C(=O)C1=CC(CCO)NC1=O; InChIKey WLLPAVXJVZPQLM-JMMAOSCDSA-N

MetaCyc CPD-18058

Formed in:
- ATP + NADPH + H+ + L-Homoserine + CPD-18059 <=> H2O + NADP + PPi + AMP + ACP + prefusarin (rxn44788)
Consumed in:
- NADPH + O2 + H+ + prefusarin => H2O + NADP + 20-hydroxy-prefusarin (rxn44370)